Ortholog: circadian-associated transcriptional repressor
KEGG ortholog K21599
Symbol: CIART, CHRONO, GM129

[Functional classification]
KEGG Orthology (KO) > Brite Hierarchies > Protein families: genetic information processing > Transcription factors
Transcription factors > Eukaryotic type > Other transcription factors > Others

[Genes in model organisms]
Homo sapiens (human): CIART
Mus musculus (house mouse): Ciart
Rattus norvegicus (rat): Ciart
Danio rerio (zebrafish): ciarta, ciartb

[References]
Goriki A et al. A novel protein, CHRONO, functions as a core component of the mammalian circadian clock. PLoS Biol 12:e1001839 (2014) doi:10.1371/journal.pbio.1001839
Annayev Y et al. Gene model 129 (Gm129) encodes a novel transcriptional repressor that modulates circadian gene expression. J Biol Chem 289:5013-24 (2014) doi:10.1074/jbc.M113.534651
